Regulog: ModE - Oceanospirillales/Alteromonadales
Species: Oceanospirillales/Alteromonadales
Database: RegPrecise 3
Biological process: Molybdenum homeostasis
Effector: Molybdate
Regulator family: ModE
Regulator type: Transcription factor
Regulation mode: repressor (activator)
Genomes: Hahella chejuensis KCTC 2396 (2 genes); Marinomonas sp. MWYL1 (3 genes)
Most common sites: AGCGTTATATAGAATACTATATAGCGCT, TTCGTTATATAGTTCAATATATAACGAA

Regulated gene orthologs, most conserved first:
- modA (Molybdate ABC transporter, substrate-binding protein): 2 of 2 genomes (HCH_02454, Mmwyl1_0979)
- modE (Molybdate-responsive transcriptional regulator ModE): 1 of 2 genomes (HCH_02455)
- modB (Molybdate ABC transporter, permease protein): 1 of 2 genomes (Mmwyl1_0978)
- modC (Molybdate ABC transporter, ATP-binding protein): 1 of 2 genomes (Mmwyl1_0977)
